Ditiocarb
Rattus norvegicus, Comparative Toxicogenomics Database, MeSH D004050

Ditiocarb results in increased expression of protein:
- Cnp, Dpysl2, Gstp1, Mbp, Prdx2, Prdx6, Pygb, Slc6a3, Snca (PMID 22874009)
- Hmox1, Sod1 (PMID 19467251)
- Ddit4 (PMID 24764117)
- Pla2g4a (PMID 16603213)
- Prnp (PMID 20452388)

Ditiocarb results in increased expression of mRNA:
- Anxa1, Pla2g4a (PMID 16603213)
- Cyp2b1, Cyp2b2 (PMID 8390837)

Ditiocarb results in increased phosphorylation of protein:
- Mapk1, Mapk3 (PMID 16603213)
- Pln (PMID 16288776)

Ditiocarb results in decreased expression of protein:
- Ccs (PMID 20452388)
- Hadha (PMID 22874009)

Ditiocarb analog results in decreased activity of protein:
- Alad (PMID 2177232)

Ditiocarb results in decreased activity of protein:
- Cyp2e1 (PMID 1356728)

Interactions in context:
- Ditiocarb inhibits the reaction [Ditiocarb analog results in decreased activity of ALAD protein] (PMID 2177232)
- Ditiocarb inhibits the reaction [lead acetate results in decreased activity of ALAD protein] (PMID 2177232)
- [Ditiocarb co-treated with Arsenic Trioxide] results in increased activity of CASP3 protein (PMID 27592447)
- Ditiocarb inhibits the reaction [Tetrachlorodibenzodioxin results in increased activity of CYP1A2 protein] (PMID 18493746)
- Ditiocarb inhibits the reaction [[Benzene results in increased expression of CYP2E1 protein] which results in increased metabolism of Benzene] (PMID 9010585)
- Ditiocarb inhibits the reaction [CYP2E1 protein results in increased hydroxylation of 4-nitrophenol] (PMID 9618253)
- Ditiocarb inhibits the reaction [CYP2E1 protein results in increased metabolism of methylformamide] (PMID 1538706)
- Ditiocarb inhibits the reaction [pyridine results in increased activity of CYP2E1 protein] (PMID 9618253)
- Ditiocarb binds to and results in decreased activity of GSTA3 protein (PMID 6095330)
- Ditiocarb binds to and results in decreased activity of GSTM1 protein (PMID 6095330)
- Acetylcysteine inhibits the reaction [Ditiocarb results in increased phosphorylation of MAPK1 protein] (PMID 16603213)
- Nitric Oxide affects the reaction [Ditiocarb results in increased phosphorylation of MAPK1 protein] (PMID 16603213)
- U 0126 inhibits the reaction [Ditiocarb results in increased phosphorylation of MAPK1 protein] (PMID 16603213)
- Acetylcysteine inhibits the reaction [Ditiocarb results in increased phosphorylation of MAPK3 protein] (PMID 16603213)
- Nitric Oxide affects the reaction [Ditiocarb results in increased phosphorylation of MAPK3 protein] (PMID 16603213)
- U 0126 inhibits the reaction [Ditiocarb results in increased phosphorylation of MAPK3 protein] (PMID 16603213)
- Ditiocarb inhibits the reaction [Isoflurane affects the localization of NFKB1 protein] (PMID 18708911)
- Ditiocarb inhibits the reaction [Isoflurane results in increased expression of NOS2 protein] (PMID 18708911)
- Acetylcysteine inhibits the reaction [Ditiocarb results in increased expression of PLA2G4A mRNA] (PMID 16603213)
- Nitric Oxide affects the reaction [Ditiocarb results in increased expression of PLA2G4A mRNA] (PMID 16603213)
- Nitric Oxide affects the reaction [Ditiocarb results in increased expression of PLA2G4A protein] (PMID 16603213)
- U 0126 inhibits the reaction [Ditiocarb results in increased expression of PLA2G4A mRNA] (PMID 16603213)
- U 0126 inhibits the reaction [Ditiocarb results in increased expression of PLA2G4A protein] (PMID 16603213)
- 1,2-Dihydroxybenzene-3,5-Disulfonic Acid Disodium Salt inhibits the reaction [Ditiocarb results in increased phosphorylation of PLN protein] (PMID 16288776)
- Ditiocarb inhibits the reaction [Isoflurane affects the localization of RELA protein] (PMID 18708911)
- Ditiocarb results in decreased expression of and results in increased phosphorylation of TH protein (PMID 22874009)
- Ditiocarb binds to and results in decreased activity of UBA1 protein (PMID 22874009)

Effects on cell and tissue processes:
- Ditiocarb inhibits the reaction [SOD1 protein inhibits the reaction [Calcimycin results in increased apoptotic process]], in Mesencephalon, Cell Line, Transformed (PMID 7708768)
- Ditiocarb promotes the reaction [allyl alcohol results in increased cell death], in Hepatocytes, Cells, Cultured (PMID 2840217)
- Ditiocarb promotes the reaction [Bromisovalum results in increased cell death], in Hepatocytes, Cells, Cultured (PMID 2840217)
- Ditiocarb promotes the reaction [Carbon Tetrachloride results in increased cell death], in Hepatocytes, Cells, Cultured (PMID 2840217)
- Ditiocarb promotes the reaction [diethyl maleate results in increased cell death], in Hepatocytes, Cells, Cultured (PMID 2840217)
- Ditiocarb promotes the reaction [tert-Butylhydroperoxide results in increased cell death], in Hepatocytes, Cells, Cultured (PMID 2840217)
- DDIT4 mutant form inhibits the reaction [Ditiocarb results in decreased cell population proliferation], in PC12 Cells (PMID 24764117)
- Ditiocarb results in decreased cell population proliferation, in PC12 Cells (PMID 24764117)
- Ditiocarb results in increased cellular response to DNA damage stimulus, in PC12 Cells (PMID 24764117)
- Ditiocarb inhibits the reaction [allyl alcohol results in increased membrane lipid catabolic process], in Hepatocytes, Cells, Cultured (PMID 2840217)
- Ditiocarb inhibits the reaction [Bromisovalum results in increased membrane lipid catabolic process], in Hepatocytes, Cells, Cultured (PMID 2840217)
- Ditiocarb inhibits the reaction [Carbon Tetrachloride results in increased membrane lipid catabolic process], in Hepatocytes, Cells, Cultured (PMID 2840217)
- Ditiocarb inhibits the reaction [diethyl maleate results in increased membrane lipid catabolic process], in Hepatocytes, Cells, Cultured (PMID 2840217)
- Ditiocarb inhibits the reaction [Salicylic Acid results in increased membrane lipid catabolic process], in Microsomes, Liver (PMID 19948161)
- Ditiocarb inhibits the reaction [tert-Butylhydroperoxide results in increased membrane lipid catabolic process], in Hepatocytes, Cells, Cultured (PMID 2840217)
- [Ditiocarb co-treated with Arsenic Trioxide] results in increased positive regulation of apoptotic DNA fragmentation, in Osteoblasts, Cells, Cultured (PMID 27592447)
- Ditiocarb promotes the reaction [Arsenic Trioxide results in increased positive regulation of reactive oxygen species biosynthetic process], in Osteoblasts, Cells, Cultured (PMID 27592447)
- Ditiocarb results in increased superoxide anion generation, in PC12 Cells (PMID 22524206)
- Quercetin inhibits the reaction [Ditiocarb results in increased superoxide anion generation], in PC12 Cells (PMID 22524206)
- sesamin inhibits the reaction [Ditiocarb results in increased superoxide anion generation], in PC12 Cells (PMID 22524206)
- acetovanillone inhibits the reaction [Ditiocarb inhibits the reaction [Nitric Oxide inhibits the reaction [Phenylephrine results in increased vasoconstriction]]], in Aorta (PMID 18801486)
- Ditiocarb inhibits the reaction [Acetylcholine inhibits the reaction [Phenylephrine results in increased vasoconstriction]], in Aorta (PMID 18801486)
- Ditiocarb inhibits the reaction [Nitric Oxide inhibits the reaction [Phenylephrine results in increased vasoconstriction]], in Aorta (PMID 18801486)
- quercetin 3-O-glucuronide inhibits the reaction [Ditiocarb inhibits the reaction [Acetylcholine inhibits the reaction [Phenylephrine results in increased vasoconstriction]]], in Aorta (PMID 18801486)
- quercetin 3-O-glucuronide inhibits the reaction [Ditiocarb inhibits the reaction [Nitric Oxide inhibits the reaction [Phenylephrine results in increased vasoconstriction]]], in Aorta (PMID 18801486)
- quercetin 3'-sulfate inhibits the reaction [Ditiocarb inhibits the reaction [Acetylcholine inhibits the reaction [Phenylephrine results in increased vasoconstriction]]], in Aorta (PMID 18801486)
- quercetin 3'-sulfate inhibits the reaction [Ditiocarb inhibits the reaction [Nitric Oxide inhibits the reaction [Phenylephrine results in increased vasoconstriction]]], in Aorta (PMID 18801486)
- Quercetin inhibits the reaction [Ditiocarb inhibits the reaction [Acetylcholine inhibits the reaction [Phenylephrine results in increased vasoconstriction]]], in Aorta (PMID 18801486)
- Quercetin inhibits the reaction [Ditiocarb inhibits the reaction [Nitric Oxide inhibits the reaction [Phenylephrine results in increased vasoconstriction]]], in Aorta (PMID 18801486)
- Quercetin metabolite inhibits the reaction [Ditiocarb inhibits the reaction [Acetylcholine inhibits the reaction [Phenylephrine results in increased vasoconstriction]]], in Aorta (PMID 18801486)
- Quercetin metabolite inhibits the reaction [Ditiocarb inhibits the reaction [Nitric Oxide inhibits the reaction [Phenylephrine results in increased vasoconstriction]]], in Aorta (PMID 18801486)
